Nt5c1a (MGI:MGI:2155700)
Organism: Mus musculus
Type: Gene Ontology causal activity model

Annotated activities:
- Nt5c1a acts causally upstream of or within purine nucleoside monophosphate catabolic process [mutant phenotype: PMID 21873433]